Organism: Bos grunniens (Wild yak) (Bos mutus grunniens)

Member: Cytochrome c oxidase subunit 1, gene MT-CO1, UniProt Q5Y4Q8, EC 7.1.1.9
  4 Fe(II)-[cytochrome c] + O2 + 8 H(+)(in) => 4 Fe(III)-[cytochrome c] + 2 H2O + 4 H(+)(out) [RHEA:11436]
  Cofactors: heme, Cu cation
  Location: Mitochondrion inner membrane; Multi-pass membrane protein
  Evidence for the pathway: by similarity

Pathway: oxidative phosphorylation (energy metabolism) in Bos grunniens (Wild yak) (Bos mutus grunniens).
